MNXR196933: reaction in the MetaNetX namespace

Reaction: (2E)-geranyl diphosphate + 5-hydroxyanthrotainin = diphosphate + previridicatumtoxin
Mass and charge balanced.
Compounds:
- (2E)-geranyl diphosphate (MNXM100; chebi:58057), C10H17O7P2, charge -3, SMILES CC(C)=CCC/C(C)=C/COP(=O)([O-])OP(=O)([O-])[O-]
- 5-hydroxyanthrotainin (MNXM1368223; metacycM:CPD-17875), C20H16NO10, charge -1, SMILES COC1=CC(O)=C2C(=C1)C=C1C(=C2O)C(=O)[C@]2(O)C(=O)C(C(N)=O)=C([O-])C[C@]2(O)[C@H]1O
- diphosphate (MNXM11; chebi:33019), HO7P2, charge -3, SMILES [H]OP(=O)([O-])OP(=O)([O-])[O-]
- previridicatumtoxin (MNXM1368249; metacycM:CPD-17871), C30H32NO10, charge -1, SMILES COC1=CC(O)=C2C(=C1)C(C/C=C(\C)CCC=C(C)C)=C1C(=C2O)C(=O)[C@]2(O)C(=O)C(C(N)=O)=C([O-])C[C@]2(O)[C@H]1O
EC numbers: 2.5.1

The same reaction in each source database:
- MetaCyc RXN-16582: 5-hydroxyanthrotainin + geranyl diphosphate => previridicatumtoxin + diphosphate
